Impaired BRCA2 binding to RAD51

Organism: Homo sapiens
Source: Reactome R-HSA-9709570

A critical function of BRCA2 is to bind RAD51 and nucleate RAD51 filament formation on single-stranded DNA. BRCA2 has two regions that interact with RAD51: 8 BRC repeats encoded by exon11 (Bork et al. 1996, Wong et al. 1997) and a C-terminal RAD51 binding domain called TR2 (Sharan et al. 1997).
PMID: 9405383, 9126738, 8673099

Part of: Defective homologous recombination repair (HRR) due to BRCA2 loss of function

Steps:

Reaction 1: BRCA2 mutants with BRC defects or a defect in the C-terminal RAD51 binding site do not bind RAD51
Failed reaction: it does not take place, and no products form. Normal inputs: ATR:ATRIP:p-RPA:3' overhanging ssDNA-DSBs:p-MRN:p-S1981,Ac-K3016-ATM:KAT5:BRCA1-C complex:EXO1,DNA2:BLM,WRN:p-S990,Ac-K1249-BRIP1:RAD17:RFC:RAD9:HUS1:RAD1:RHNO1:TOPBP1 + BRCA2 mutants (RAD51 binding):SEM1 + p-T309-RAD51
Takes place in: nucleoplasm
BRCA2 contains 8 BRC repeats in its middle region, which are involved in binding to RAD51 at resected DNA double-strand breaks (DSBs) (Bork et al. 1996, Wong et al. 1997, Venkitaraman 2002). Some BRCA2 missense mutations reported in cancer have been shown to impair BRCA2 binding to RAD51.
BRCA2 G1529R mutant, involved in familial breast cancer, has a missense mutation that affects the fourth BRC repeat of BRCA2 (BRC4). The BRC4 construct which harbors the G1529R substitution shows 20-fold reduced binding to RAD51 relative to the wild type BRC4 (Chen et al. 1999). CHEK1 phosphorylation sites are preserved in BRCA2 G1529R mutant, but the phosphorylation is not shown as it has not been tested.
BRCA2 mutant BRCA2 G1529E is annotated as candidate mutant for the loss of RAD51 binding as it has been reported in cancer, is predicted to be pathogenic and involves the same amino acid residue as the functionally characterized BRCA2 G1529R mutant.
The C-terminal RAD51 interaction site, TR2, binds to RAD51 filaments and protects them from disassembly (Davies et al. 2007). TR2 is essential for the replication fork stabilization function of BRCA2 but dispensable for homology-directed repair (Schlacher et al. 2011). BRCA2 S3291A mutant, generated by directed mutagenesis, is unable to bind to RAD51. This mutant has not been reported in cancer but is documented as a BRCA2 allele in the ClinGen Allele Registry (Pawliczek et al. 2018).
Where:
  ATR:ATRIP:p-RPA:3' overhanging ssDNA-DSBs:p-MRN:p-S1981,Ac-K3016-ATM:KAT5:BRCA1-C complex:EXO1,DNA2:BLM,WRN:p-S990,Ac-K1249-BRIP1:RAD17:RFC:RAD9:HUS1:RAD1:RHNO1:TOPBP1 = complex of RHNO1, p-S990,Ac-K1249-BRIP1, TOPBP1, RAD17:RFC, EXO1,DNA2:BLM,WRN, 9-1-1 complex, ATR:ATRIP:p-RPA:3' overhanging ssDNA-DSBs:p-MRN:p-S1981,Ac-K3016-ATM:KAT5:BRCA1-C complex
  p-S990,Ac-K1249-BRIP1: with O-phospho-L-serine at 990, N6-acetyl-L-lysine at 1249
  RAD17:RFC = complex of RFC3, RFC5, RFC2, RFC4, RAD17
  EXO1,DNA2:BLM,WRN = any of DNA2:BLM:TOP3A:RMI1:RMI2, EXO1:BLM,WRN, DNA2:WRN
  DNA2:BLM:TOP3A:RMI1:RMI2 = complex of dna2 endonuclease, BTRR complex
  BTRR complex = complex of BLM, RMI2, TOP3A, RMI1
  EXO1:BLM,WRN = complex of BLM,WRN, EXO1
  BLM,WRN = any of BLM, WRN
  DNA2:WRN = complex of dna2 endonuclease, WRN
  9-1-1 complex = complex of RAD9, HUS1, RAD1
  RAD9 = any of RAD9A, RAD9B
  ATR:ATRIP:p-RPA:3' overhanging ssDNA-DSBs:p-MRN:p-S1981,Ac-K3016-ATM:KAT5:BRCA1-C complex = complex of ATR:ATRIP, p-RPA:3' overhanging ssDNA-DSBs:p-MRN:p-S1981,Ac-K3016-ATM:KAT5:BRCA1-C complex
  ATR:ATRIP = complex of ATRIP, ATR
  p-RPA:3' overhanging ssDNA-DSBs:p-MRN:p-S1981,Ac-K3016-ATM:KAT5:BRCA1-C complex = complex of BRCA1-C complex, 3' overhanging ssDNA-DSBs:p-MRN:p-S1981,Ac-K3016-ATM:KAT5, p-RPA heterotrimer
  BRCA1-C complex = complex of p-5S-BRCA1:p-2T-BARD1, p-S327,T847,T859-RBBP8 homotetramer
  p-5S-BRCA1:p-2T-BARD1 = any of p-S988,S1387,S1423,S1457,S1524-BRCA1:p-T714,T734-BARD1, K6PolyUb,p-5S-BRCA1:K6PolyUb,p-2T-BARD1
  p-S988,S1387,S1423,S1457,S1524-BRCA1:p-T714,T734-BARD1 = complex of p-T714,T734-BARD1, p-5S-BRCA1
  p-T714,T734-BARD1: with O-phospho-L-threonine at 714, O-phospho-L-threonine at 734
  p-5S-BRCA1: with O-phospho-L-serine at 988, O-phospho-L-serine at 1387, O-phospho-L-serine at 1423, O-phospho-L-serine at 1457, O-phospho-L-serine at 1524
  K6PolyUb,p-5S-BRCA1:K6PolyUb,p-2T-BARD1 = complex of K6PolyUb,p-T714,T734-BARD1, K6PolyUb,p-5S-BRCA1
  K6PolyUb,p-T714,T734-BARD1: with ubiquitinylated lysine, O-phospho-L-threonine at 714, O-phospho-L-threonine at 734
  K6PolyUb,p-5S-BRCA1: with O-phospho-L-serine at 988, O-phospho-L-serine at 1387, O-phospho-L-serine at 1423, O-phospho-L-serine at 1457, O-phospho-L-serine at 1524, ubiquitinylated lysine
  p-S327,T847,T859-RBBP8 homotetramer = complex of 4 p-S327,T847,T859-RBBP8
  p-S327,T847,T859-RBBP8: with O-phospho-L-serine at 327, O-phospho-L-threonine at 847, O-phospho-L-threonine at 859
  3' overhanging ssDNA-DSBs:p-MRN:p-S1981,Ac-K3016-ATM:KAT5 = complex of KAT5, 3' overhanging ssDNA-DSBs:p-MRN, p-S1981,Ac-K3016-ATM
  3' overhanging ssDNA-DSBs:p-MRN = complex of 3' overhanging DNA at resected DSB ends, p-MRN
  p-MRN = complex of MRE11A, p-S343-NBN, RAD50
  p-S343-NBN: with O-phospho-L-serine at 343
  p-S1981,Ac-K3016-ATM: with O-phospho-L-serine at 1981, N6-acetyl-L-lysine at 3016
  p-RPA heterotrimer = complex of RPA1, p-S33-RPA2, RPA3
  p-S33-RPA2: with O-phospho-L-serine at 33
  BRCA2 mutants (RAD51 binding):SEM1 = complex of SEM1, BRCA2 mutants (RAD51 binding)
  BRCA2 mutants (RAD51 binding) = any of BRCA2 G1529R, BRCA2 S3291A, BRCA2 G1529E
  p-T309-RAD51: with O-phospho-L-threonine at 309
PMID: 9405383, 10551859, 30311374, 8673099, 17515903, 21565612, 11832208

Participating genes (35): ATM, ATR, ATRIP, BARD1, BLM, BRCA1, BRCA2, BRIP1, DNA2, EXO1, HUS1, KAT5, MRE11, NBN, RAD1, RAD17, RAD50, RAD51, RAD9A, RAD9B, RBBP8, RFC2, RFC3, RFC4, RFC5, RHNO1, RMI1, RMI2, RPA1, RPA2, RPA3, SEM1, TOP3A, TOPBP1, WRN